Pathway: L-fucose degradation
Organism: Escherichia coli O81 (strain ED1a)

Class: Carbohydrate degradation

Sub-pathway: L-lactaldehyde and glycerone phosphate from L-fucose
Step 1 of 3: L-fucose isomerase, gene fucI (ECED1_3255), UniProt B7MZ98, EC 5.3.1.25
  L-fucose = L-fuculose [RHEA:17233]
  Cofactors: Mn(2+)
  Location: Cytoplasm
  Evidence for the pathway: by sequence model
